MNXR160870: Phospholipase A2 (20:5(5Z,8Z,11Z,14Z,17Z)/18:4(6Z,9Z,12Z,15Z)) (phosphatidylcholine)

Reaction: 1-20:5(5Z,8Z,11Z,14Z,17Z)-2-lysophosphatidylcholine + (6Z,9Z,12Z,15Z)-octadecatetraenoate = Phosphatidylcholine(20:5(5Z,8Z,11Z,14Z,17Z)/18:4(6Z,9Z,12Z,15Z)) + H2O
Not balanced or not checked.
Compounds:
- 1-20:5(5Z,8Z,11Z,14Z,17Z)-2-lysophosphatidylcholine (MNXM1091654; biggM:1agpc205)
- (6Z,9Z,12Z,15Z)-octadecatetraenoate (MNXM5608; chebi:77222), C18H27O2, charge -1, SMILES CC/C=C\C/C=C\C/C=C\C/C=C\CCCCC(=O)[O-]
- Phosphatidylcholine(20:5(5Z,8Z,11Z,14Z,17Z)/18:4(6Z,9Z,12Z,15Z)) (MNXM1093802; biggM:pc205n3184n3)
- H2O (WATER; mnx:WATER), H2O, charge 0, SMILES [H]O[H]

The same reaction in each source database:
- BiGG PLA2PC_EPA_STA_c (Phospholipase A2 (20:5(5Z,8Z,11Z,14Z,17Z)/18:4(6Z,9Z,12Z,15Z)) (phosphatidylcholine)): H+ + Stearidonic acid C18:4, n-3 + 1-20:5(5Z,8Z,11Z,14Z,17Z)-2-lysophosphatidylcholine = H2O H2O + Phosphatidylcholine(20:5(5Z,8Z,11Z,14Z,17Z)/18:4(6Z,9Z,12Z,15Z))
